An enzyme

Reaction:
- L-glutamate + H2O + NADP+ = 2-oxoglutarate + NH3 + NADPH + H+

Reactions in KEGG:
- alpha-Amino acid + H2O + NAD+ <=> 2-Oxo acid + Ammonia + NADH + H+ (R00145)
- alpha-Amino acid + H2O + NADP+ <=> 2-Oxo acid + Ammonia + NADPH + H+ (R00146)
- L-Glutamate + NADP+ + H2O <=> 2-Oxoglutarate + Ammonia + NADPH + H+ (R00248)
- L-Glutamate + NADP+ <=> 2-Iminoglutarate + NADPH + H+ (R13716)

Substrates:
- L-glutamate; H2O; NADP+

Products:
- 2-oxoglutarate; NH3; NADPH; H+

Pathways:
- Arginine biosynthesis (map00220)
- Alanine, aspartate and glutamate metabolism (map00250)
- Nitrogen metabolism (map00910)
- Metabolic pathways (map01100)
- Microbial metabolism in diverse environments (map01120)

The enzyme described above: glutamate dehydrogenase (NADP+)
EC 1.4.1.4
Class: Oxidoreductases > Acting on the CH-NH2 group of donors > With NAD+ or NADP+ as acceptor
Systematic name: L-glutamate:NADP+ oxidoreductase (deaminating)
Also called: glutamic dehydrogenase; dehydrogenase, glutamate (nicotinamide adenine dinucleotide (phosphate)); glutamic acid dehydrogenase; L-glutamate dehydrogenase; L-glutamic acid dehydrogenase; NAD(P)+-glutamate dehydrogenase; NAD(P)H-dependent glutamate dehydrogenase; glutamate dehydrogenase (NADP+)

Orthologs:
- glutamate dehydrogenase (NADP+) (gdhA, K00262): budding yeast GDH3, GDH1; Arabidopsis AT1G51720; E. coli gdhA

History:
- EC 1.4.1.4 created 1961

References:
- Coulton JW and Kapoor M. Purification and some properties of the glutamate dehydrogenase of Salmonella typhimurium. Can J Microbiol 19:427-38 (1973) PMID:4144743
- Grisolia S et al. Glutamate dehydrogenase from yeast and from animal tissues. Biochim Biophys Acta 81:61-70 (1964)
- Shiio I and Ozaki H. Regulation of nicotinamide adenine dinucleotide phosphate-specific glutamate dehydrogenase from Brevibacterium flavum, a glutamate-producing bacterium. J Biochem (Tokyo) 68:633-47 (1970) PMID:4394939
- Smith EL et al. Glutamate dehydrogenases. In: Boyer PD (ed). The Enzymes. 3rd ed. Vol. 11. New York: Academic Press; 1975. p. 293-367.
